1-stearoyl-2-palmitoyl-glycerol (cpd33352) in ModelSEED biochemistry

formula C37H72O5, charge 0, mass 596.973; SMILES CCCCCCCCCCCCCCCCCC(=O)OC[C@H](CO)OC(=O)CCCCCCCCCCCCCCC; InChIKey VYQDALBEQRZDPL-DHUJRADRSA-N

Synonyms: 1-stearoyl-2-palmitoyl-sn-glycerol

MetaCyc CPD-17271

Formed in:
- H2O + 1-stearoyl-2-palmitoyl-sn-glycerol 3-phosphate => Phosphate + 1-stearoyl-2-palmitoyl-glycerol (rxn40711, EC 3.1.3.4)
Consumed in:
- O2 + 2 H+ + 2 Reduced-ferredoxins + 1-stearoyl-2-palmitoyl-glycerol <=> 2 H2O + 2 Oxidized-ferredoxins + 1-oleoyl-2-palmitoyl-glycerol (rxn47787)